Reaction: diphosphate (MNXM11) + phyllocladan-16alpha-ol (MNXM731062) = (+)-copalyl diphosphate (MNXM738940) + H2O (WATER)
Mass and charge balanced.
Compounds:
- diphosphate (MNXM11; chebi:33019), HO7P2, charge -3, SMILES [H]OP(=O)([O-])OP(=O)([O-])[O-]
- phyllocladan-16alpha-ol (MNXM731062; chebi:53643), C20H34O, charge 0, SMILES CC1(C)CCC[C@@]2(C)[C@H]1CC[C@]13C[C@H](CC[C@@H]12)[C@](C)(O)C3
- (+)-copalyl diphosphate (MNXM738940; chebi:58635), C20H33O7P2, charge -3, SMILES C=C1CC[C@H]2C(C)(C)CCC[C@]2(C)[C@H]1CC/C(C)=C/COP(=O)([O-])OP(=O)([O-])[O-]
- H2O (WATER; mnx:WATER), H2O, charge 0, SMILES [H]O[H]

The same reaction in each source database:
- Rhea: (+)-copalyl diphosphate + H2O = phyllocladan-16alpha-ol + diphosphate

Names: phyllocladan-16alpha-ol synthase
EC numbers: 4.2.3.45 (phyllocladan-16alpha-ol synthase)
Source identifiers: Rhea 26430
MetaNetX MNXR166485
